Organism: Staphylococcus aureus (strain MRSA252)

Member: D-alanine--D-alanine ligase, gene ddl (SAR2170), UniProt Q6GEZ1, EC 6.3.2.4
  2 D-alanine + ATP = D-alanyl-D-alanine + ADP + phosphate + H(+) [RHEA:11224]
  Cofactors: Mg(2+), Mn(2+)
  Location: Cytoplasm
  Function: Cell wall formation.
  Evidence for the pathway: by sequence model
Member: Monofunctional glycosyltransferase, gene mgt (SAR1964), UniProt Q6GFI3, EC 2.4.99.28
  [GlcNAc-(1->4)-Mur2Ac(oyl-L-Ala-gamma-D-Glu-L-Lys-D-Ala-D-Ala)](n)-di-trans,octa-cis-undecaprenyl diphosphate + beta-D-GlcNAc-(1->4)-Mur2Ac(oyl-L-Ala-gamma-D-Glu-L-Lys-D-Ala-D-Ala)-di-trans,octa-cis-undecaprenyl diphosphate = [GlcNAc-(1->4)-Mur2Ac(oyl-L-Ala-gamma-D-Glu-L-Lys-D-Ala-D-Ala)](n+1)-di-trans,octa-cis-undecaprenyl diphosphate + di-trans,octa-cis-undecaprenyl diphosphate + H(+) [RHEA:23708]
  Location: Cell membrane; Single-pass membrane protein
  Evidence for the pathway: by sequence model
Member: Phospho-N-acetylmuramoyl-pentapeptide-transferase, gene mraY (SAR1158), UniProt Q6GHQ3, EC 2.7.8.13
  UDP-N-acetyl-alpha-D-muramoyl-L-alanyl-gamma-D-glutamyl-L-lysyl-D-alanyl-D-alanine + di-trans,octa-cis-undecaprenyl phosphate = Mur2Ac(oyl-L-Ala-gamma-D-Glu-L-Lys-D-Ala-D-Ala)-di-trans,octa-cis-undecaprenyl diphosphate + UMP [RHEA:21920]
  Cofactors: Mg(2+)
  Location: Cell membrane; Multi-pass membrane protein
  Function: Catalyzes the initial step of the lipid cycle reactions in the biosynthesis of the cell wall peptidoglycan: transfers peptidoglycan precursor phospho-MurNAc-pentapeptide from UDP-MurNAc-pentapeptide onto the lipid carrier undecaprenyl phosphate, yielding undecaprenyl-pyrophosphoryl-MurNAc-pentapeptide, known as lipid I.
  Evidence for the pathway: by sequence model
Member: UDP-N-acetylglucosamine 1-carboxyvinyltransferase 1, gene murA1 (SAR2188), UniProt Q6GEX5, EC 2.5.1.7
  phosphoenolpyruvate + UDP-N-acetyl-alpha-D-glucosamine = UDP-N-acetyl-3-O-(1-carboxyvinyl)-alpha-D-glucosamine + phosphate [RHEA:18681]
  Location: Cytoplasm
  Evidence for the pathway: by sequence model
Member: UDP-N-acetylglucosamine 1-carboxyvinyltransferase 2, gene murA2 (SAR2212), UniProt Q6GEV1, EC 2.5.1.7
  phosphoenolpyruvate + UDP-N-acetyl-alpha-D-glucosamine = UDP-N-acetyl-3-O-(1-carboxyvinyl)-alpha-D-glucosamine + phosphate [RHEA:18681]
  Location: Cytoplasm
  Evidence for the pathway: by sequence model
Member: UDP-N-acetylenolpyruvoylglucosamine reductase, gene murB (SAR0792), UniProt Q6GIQ3, EC 1.3.1.98
  UDP-N-acetyl-alpha-D-muramate + NADP(+) = UDP-N-acetyl-3-O-(1-carboxyvinyl)-alpha-D-glucosamine + NADPH + H(+) [RHEA:12248]
  Cofactors: FAD
  Location: Cytoplasm
  Function: Cell wall formation.
  Evidence for the pathway: by sequence model
Member: UDP-N-acetylmuramate--L-alanine ligase, gene murC (SAR1818), UniProt Q6GFW8, EC 6.3.2.8
  UDP-N-acetyl-alpha-D-muramate + L-alanine + ATP = UDP-N-acetyl-alpha-D-muramoyl-L-alanine + ADP + phosphate + H(+) [RHEA:23372]
  Location: Cytoplasm
  Function: Cell wall formation.
  Evidence for the pathway: by sequence model
Member: UDP-N-acetylmuramoylalanine--D-glutamate ligase, gene murD (SAR1159), UniProt Q6GHQ2, EC 6.3.2.9
  UDP-N-acetyl-alpha-D-muramoyl-L-alanine + D-glutamate + ATP = UDP-N-acetyl-alpha-D-muramoyl-L-alanyl-D-glutamate + ADP + phosphate + H(+) [RHEA:16429]
  Location: Cytoplasm
  Evidence for the pathway: by sequence model
Member: UDP-N-acetylmuramoyl-L-alanyl-D-glutamate--L-lysine ligase, gene murE (SAR0988), UniProt Q6GI66, EC 6.3.2.7
  UDP-N-acetyl-alpha-D-muramoyl-L-alanyl-D-glutamate + L-lysine + ATP = UDP-N-acetyl-alpha-D-muramoyl-L-alanyl-gamma-D-glutamyl-L-lysine + ADP + phosphate + H(+) [RHEA:17969]
  Location: Cytoplasm
  Function: Catalyzes the addition of L-lysine to the nucleotide precursor UDP-N-acetylmuramoyl-L-alanyl-D-glutamate (UMAG) in the biosynthesis of bacterial cell-wall peptidoglycan.
  Evidence for the pathway: by sequence model
Member: UDP-N-acetylglucosamine--N-acetylmuramyl-(pentapeptide) pyrophosphoryl-undecaprenol N-acetylglucosamine transferase, gene murG (SAR1430), UniProt Q6GGZ0, EC 2.4.1.227
  Mur2Ac(oyl-L-Ala-gamma-D-Glu-L-Lys-D-Ala-D-Ala)-di-trans,octa-cis-undecaprenyl diphosphate + UDP-N-acetyl-alpha-D-glucosamine = beta-D-GlcNAc-(1->4)-Mur2Ac(oyl-L-Ala-gamma-D-Glu-L-Lys-D-Ala-D-Ala)-di-trans,octa-cis-undecaprenyl diphosphate + UDP + H(+) [RHEA:23192]
  Location: Cell membrane; Peripheral membrane protein; Cytoplasmic side
  Evidence for the pathway: by sequence model
Member: Glutamate racemase, gene murI (SAR1123), UniProt Q6GHT5, EC 5.1.1.3
  L-glutamate = D-glutamate [RHEA:12813] PMID:17568739
  Function: Provides the (R)-glutamate required for cell wall biosynthesis.
  Evidence for the pathway: by sequence model
Member: Peptidoglycan editing factor PgeF, gene pgeF (SAR1163), UniProt Q6GHP8, EC 3.5.-.-
  Cofactors: Cu(2+), Zn(2+)
  Location: Cytoplasm
  Function: Proofreading amidase that contributes to the maintenance of cell wall composition and integrity (By similarity). It prevents the mis-incorporation of both L-serine and glycine containing precursors into the peptidoglycan (PG) sacculi (By similarity). Acts by hydrolyzing UDP-N-acetylmuramoyl-L-serine (UDP-MurNAc-L-Ser) to release L-serine and UDP-N-acetylmuramoyl-glycine (UDP-MurNAc-Gly) to release glycine, thereby preventing the mis-incorporation of these amino acids into the PG and ensuring that only the correct PG precursor, UDP-MurNAc-L-Ala, is incorporated (By similarity).
  Evidence for the pathway: by similarity

Pathway: peptidoglycan biosynthesis (cell wall biogenesis) in Staphylococcus aureus (strain MRSA252).
